chloroethylmalonyl-CoA (cpd23526) in ModelSEED biochemistry

formula C26H36ClN7O19P3S, charge -5, mass 915.0; SMILES CC(C)(COP(=O)([O-])OP(=O)([O-])OC[C@H]1O[C@@H](n2cnc3c(N)ncnc32)[C@H](O)[C@@H]1OP(=O)([O-])[O-])[C@@H](O)C(=O)NCCC(=O)NCCSC(=O)C(CCCl)C(=O)[O-]; InChIKey JBXARLINRLQPIS-MIZDRFBCSA-I

MetaCyc CPD-12675

Consumed in:
- NAD + chloroethylmalonyl-CoA <=> NADH + CO2 + 4-chloro-crotonyl-CoA (rxn22077, EC 1.1.1.-)
- Acetyl-CoA + chloroethylmalonyl-CoA + L-3-cyclohex-2'-enylalanine => 2 CoA + CO2 + H+ + Salinosporamide_A (rxn22082)
- Acetyl-CoA + H+ + Acceptor + chloroethylmalonyl-CoA + L-3-cyclohex-2'-enylalanine <=> 2 CoA + CO2 + Salinosporamide_A + Donor-H2 (rxn48236)